propanoyl-CoA C-acyltransferase
EC 2.3.1.176
Class: Transferases > Acyltransferases > Transferring groups other than aminoacyl groups
Systematic name: 3alpha,7alpha,12alpha-trihydroxy-5beta-cholanoyl-CoA:propanoyl-CoA C-acyltransferase
Also called: SCP2 (gene name); peroxisomal thiolase 2; sterol carrier protein-chi; SCPchi; PTE-2 (ambiguous); propionyl-CoA C2-trimethyltridecanoyltransferase; 3-oxopristanoyl-CoA hydrolase; 3-oxopristanoyl-CoA thiolase; peroxisome sterol carrier protein thiolase; sterol carrier protein; oxopristanoyl-CoA thiolase; peroxisomal 3-oxoacyl coenzyme A thiolase; SCPx; 4,8,12-trimethyltridecanoyl-CoA:propanoyl-CoA 2-C-4,8,12-trimethyltridecanoyltransferase

Reaction:
- 3alpha,7alpha,12alpha-trihydroxy-5beta-cholanoyl-CoA + propanoyl-CoA = CoA + 3alpha,7alpha,12alpha-trihydroxy-24-oxo-5beta-cholestanoyl-CoA

Reactions in KEGG:
- (4Z,7Z,10Z,13Z,16Z,19Z)-Docosahexaenoyl-CoA + Acetyl-CoA <=> CoA + (6Z,9Z,12Z,15Z,18Z,21Z)-3-Oxotetracosahexaenoyl-CoA (R07937)
- (4Z,7Z,10Z,13Z,16Z)-Docosapentaenoyl-CoA + Acetyl-CoA <=> CoA + (6Z,9Z,12Z,15Z,18Z)-3-Oxotetracosapentaenoyl-CoA (R07953)
- 4,8,12-Trimethyltridecanoyl-CoA + Propanoyl-CoA <=> 3-Oxopristanoyl-CoA + CoA (R05330)
- Propanoyl-CoA + Choloyl-CoA <=> CoA + 3alpha,7alpha,12alpha-Trihydroxy-5beta-24-oxocholestanoyl-CoA (R03719)
- Propanoyl-CoA + Chenodeoxycholoyl-CoA <=> CoA + 3alpha,7alpha-Dihydroxy-5beta-24-oxocholestanoyl-CoA (R04811)

Substrates:
- 3alpha,7alpha,12alpha-trihydroxy-5beta-cholanoyl-CoA; propanoyl-CoA

Products:
- CoA; 3alpha,7alpha,12alpha-trihydroxy-24-oxo-5beta-cholestanoyl-CoA

Pathways:
- Primary bile acid biosynthesis (map00120)
- Biosynthesis of unsaturated fatty acids (map01040)
- Metabolic pathways (map01100)

Comment:
- Also acts on dihydroxy-5beta-cholestanoyl-CoA and other branched chain acyl-CoA derivatives. The enzyme catalyses the penultimate step in the formation of bile acids. The bile acid moiety is transferred from the acyl-CoA thioester (RCO-SCoA) to either glycine or taurine (NH2R') by EC 2.3.1.65, bile acid-CoA:amino acid N-acyltransferase [3].

Orthologs:
- sterol carrier protein 2 (SCP2, SCPX, K08764): human SCP2

History:
- EC 2.3.1.176 created 2005 (EC 2.3.1.154 created 2000, incorporated 2015)

References:
- Pedersen JI and Gustafsson J. Conversion of 3 alpha, 7 alpha, 12 alpha-trihydroxy-5 beta-cholestanoic acid into cholic acid by rat liver peroxisomes. FEBS Lett 121:345-8 (1980) PMID:7461136
- Kase F et al. Formation of cholic acid from 3 alpha, 7 alpha, 12 alpha-trihydroxy-5 beta-cholestanoic acid by rat liver peroxisomes. J Lipid Res 24:1560-7 (1983) PMID:6668450
- Falany CN et al. Glycine and taurine conjugation of bile acids by a single enzyme. Molecular cloning and expression of human liver bile acid CoA:amino acid N-acyltransferase. J Biol Chem 269:19375-9 (1994) PMID:8034703
- Seedorf U et al. Sterol carrier protein X is peroxisomal 3-oxoacyl coenzyme A thiolase with intrinsic sterol carrier and lipid transfer activity. J Biol Chem 269:21277-83 (1994) PMID:8063752
- Wanders RJ et al. Sterol carrier protein X (SCPx) is a peroxisomal branched-chain beta-ketothiolase specifically reacting with 3-oxo-pristanoyl-CoA: a new, unique role for SCPx in branched-chain fatty acid metabolism in peroxisomes. Biochem Biophys Res Commun 236:565-9 (1997) PMID:9245689
- Russell DW. The enzymes, regulation, and genetics of bile acid synthesis. Annu Rev Biochem 72:137-74 (2003) PMID:12543708
